APC: pathway-derived functional interactions
Reactome functional interaction network. Organism: Homo sapiens.

APC acts on [activation, catalysis, inhibition, same complex, shared input] GSK3B.
APC acts on [activation, inhibition, shared input] DVL1.
APC acts on [activation] CDC42, RAC1.
APC is acted on by [activation, catalysis, same complex, shared input] CSNK1A1.
APC is acted on by [activation, catalysis, same complex] CSNK1D, CSNK1E.
APC is acted on by [activation, same complex, shared input] BTRC, CUL1, PPP2R5A, SKP1.
APC is acted on by [activation] FZD1, FZD2, LRP5, NOTCH1, WNT1, WNT8A, WNT8B, XPO1.
APC is acted on by [catalysis, same complex] CSNK1G2, CSNK1G3.
APC is acted on by [catalysis] ADRM1, CASP3, PSMA1, PSMA2, PSMA3, PSMA4, PSMA5, PSMA6, PSMA7, PSMB1, PSMB2, PSMB3, PSMB4, PSMB5, PSMB6, PSMB7, PSMC1, PSMC2, PSMC3, PSMC4, PSMC5, PSMC6, PSMD1, PSMD11, PSMD12, PSMD13, PSMD14, PSMD2, PSMD3, PSMD6, PSMD7, PSMD8, SEM1.
APC is acted on by [expression control] POU2F1, TFAP2A, USF1, USF2.
APC is functionally linked, without direction, to [activation, inhibition, same complex, shared input] AXIN1, PPP2R5D.
APC is functionally linked, without direction, to [activation, inhibition, shared input] DVL2, DVL3, LRP6, WNT3A.
APC is functionally linked, without direction, to [same complex, shared input] AMER1, ARHGEF4, CTBP1, CTNNB1, DLG1, FBXW11, LEF1, PPP2CB, PPP2R5B, PPP2R5C, PPP2R5E, RBX1, RPS27A, TBL1X, TBL1XR1, TBL1Y, TCF7L2, UBA52, UBB, UBC, ZRANB1.
APC is functionally linked, without direction, to [same complex] AXIN2, SPATA13.
APC is functionally linked, without direction, to [shared input] ASH2L, BCL9, BCL9L, HDAC1, KMT2D, MEN1, PYGO1, PYGO2, RBBP5, TLE1.
APC is inhibited by (-) [inhibition, same complex, shared input] GSK3A.
APC is inhibited by (-) [inhibition, shared input] FZD5.
APC is inhibited by (-) [inhibition] FRAT1, FRAT2.